(3-exo)-8-benzoyl-N-(((2S)7-chloro-2,3-dihydro-1,4-benzodioxin-1-yl)methyl)-8-azabicyclo(3.2.1)octane-3-methanamine monohydrochloride
organism not stated, Comparative Toxicogenomics Database, MeSH C480819

Interactions in context:
- (3-exo)-8-benzoyl-N-(((2S)7-chloro-2,3-dihydro-1,4-benzodioxin-1-yl)methyl)-8-azabicyclo(3.2.1)octane-3-methanamine monohydrochloride binds to and results in decreased activity of DRD2 protein (PMID 12902993)
- (3-exo)-8-benzoyl-N-(((2S)7-chloro-2,3-dihydro-1,4-benzodioxin-1-yl)methyl)-8-azabicyclo(3.2.1)octane-3-methanamine monohydrochloride binds to and results in increased activity of HTR1A protein (PMID 12902993)
